Organisms with evidence: Cucumis melo, Saccharomyces cerevisiae S288C
Source: MetaCyc

Reaction steps:
1. 2-phenylethanol + acetyl-CoA => phenylethyl acetate + coenzyme A (EC 2.3.1.224)
   enzyme: 2-phenylethanol acetyltransferase [Cucumis melo], encoded by AAT (B1A9J8)
   enzyme: 2-phenylethanol acetyltransferase, gene not recorded
   enzyme: 2-phenylethanol acetyltransferase [Saccharomyces cerevisiae], encoded by ATF2 (YGR177C); located in endoplasmic reticulum membrane
   enzyme: 2-phenylethanol acetyltransferase [Saccharomyces cerevisiae], encoded by ATF1 (YOR377W); located in membrane

Genes (3): AAT, ATF2, ATF1

The pathway described above is: phenylethyl acetate biosynthesis

Identifier: PWY-7075
Pathway class: Aromatic Compound Biosynthesis; Aroma Compound Biosynthesis; Metabolite Interconversion
Linked pathways: 2-phenylethanol -> phenylethanol biosynthesis
Expected taxonomic range: Spermatophyta
Expected taxonomic range: Spermatophyta
